Pathway figure: AHR Ligands in Skin Homeostasis and Cutaneous Inflammation
Paper: Role of AHR Ligands in Skin Homeostasis and Cutaneous Inflammation. Nieves Fernández-Gallego, et al. Cells. 2021 Nov;10(11):3176. PMC8622815, F3
Possible Homo sapiens genes, matched automatically to the figure's text: TNFSF14, DLX3, TDO2, IDO1, KYNU, ABCD1, CYP2E1, TNFRSF9

Caption: Summary of natural AHR agonist synthesis pathways in mammalian cells, associated microbiota, and dietary plants. HOST—endogenous L-tryptophan (L-Trp) metabolism via the L-kynurenine (L-Kyn), serotonin (5-HT), and tryptamine pathways; indoxyl synthesis in the liver from the diet- or microbial-derived indoles; gastric acid condensation of dietary indoles pro-ligands produces high-affinity indolic agonists; 6-formylindolo [3,2-b]carbazole (FICZ) is generated by L-Trp photo-oxidation, L-Trp chemical-oxidation, or by enzymatic deamination of tryptamine that yields the precursor indole-3-acetaldehyde (IAAld). SKIN MICROBIOTA—the AHR agonist, synthesized by skin-resident microbiota, such as Malassezia yeast species. GUT MICROBIOTA—indole-derived AHR agonists, provided by microbial metabolism of L-Trp, which can be further metabolized to indoxyl by the host. DIETARY—polyphenol- and indole (e.g., Brassicaceae plants)-rich foods provide exogenous ligands, either as direct AHR ligands or as pro-ligands that can be converted to AHR ligands by the host. L-Trp metabolic routes have been designed according to the KEGG Pathway Database (https://www.genome.jp/kegg/pathway/map/hsa00380.html (accessed on 8 October 2021) and PathBank (https://pathbank.org/view/SMP0000063 (accessed on 8 October 2021)). AHR ligands or enzymes regulated by AHR are indicated in black, and intermediate molecules and enzymes are in grey.
